13-Sophorosyloxydocosanoic acid (cpd19461) in ModelSEED biochemistry

formula C34H63O13, charge -1, mass 680.0; SMILES CCCCCCCCCC(CCCCCCCCCCCC(=O)[O-])O[C@@H]1O[C@H](CO)[C@@H](O)[C@H](O)[C@H]1O[C@@H]1O[C@H](CO)[C@@H](O)[C@H](O)[C@H]1O; InChIKey OAKLJPBSRRDONB-FCILMWLFSA-M

Synonyms: 13-[O(2')-beta-D-glucopyranosyl-beta-D-glucopyranosyloxy]docosanoate; sophorosyloxydocosanoate

KEGG C18191; MetaCyc DIGLUCO-DOCOSANOATE

Formed in:
- H2O + 13-[O(2')-beta-D-glucopyranosyl-beta-D-glucopyranosyloxy]docosanoate O(6'')-acetate => Acetate + H+ + 13-Sophorosyloxydocosanoic acid (rxn19483, EC 3.1.1.6)
- 13-beta-D-Glucosyloxydocosanoate + UDP-GLUCOSE <=> UDP + H+ + 13-Sophorosyloxydocosanoic acid (rxn19818, EC 2.4.1.158)
- UDP-glucose + 13-beta-D-Glucosyloxydocosanoate <=> UDP + H+ + 13-Sophorosyloxydocosanoic acid (rxn36733, EC 2.4.1.158)
Consumed in:
- Acetyl-CoA + 13-Sophorosyloxydocosanoic acid <=> CoA + 13-[O(2')-beta-D-glucopyranosyl-beta-D-glucopyranosyloxy]docosanoate O(6'')-acetate (rxn19481, EC 2.3.1.-)